MNXR117133: 5-fluoro-5-deoxy-D-ribose-1-phosphate isomerase

Reaction: 5-fluoro-5-deoxy-D-ribose 1-phosphate (MNXM10305) = 5-fluoro-5-deoxy-D-ribulose 1-phosphate (MNXM10306)
Mass and charge balanced.
EC numbers: 5.3.1; 5.3.1.-

The same reaction in each source database:
- MetaCyc RXN-11744 (5-fluoro-5-deoxy-D-ribose-1-phosphate isomerase): 5-fluoro-5-deoxy-D-ribose 1-phosphate => 5-fluoro-5-deoxy-D-ribulose 1-phosphate
- ModelSEED rxn22094 (5-fluoro-5-deoxy-D-ribose-1-phosphate isomerase; RXN-11744.c): 5-fluoro-5-deoxy-D-ribose-1-phosphate = (3R,4S)-5-fluoro-5-deoxy-d-ribulose-1-phosphate
